LAMA4 mutation
KEGG variant 3910v1, Homo sapiens
Type: Loss of function
Gene: LAMA4  laminin subunit alpha 4

## Variations
- mutations; OmimVar: 600133

## Networks
- Integrin signaling (nt06548)

## Diseases
- Dilated cardiomyopathy (H00294)

## References
- Knoll R et al. Laminin-alpha4 and integrin-linked kinase mutations cause human cardiomyopathy via simultaneous defects in cardiomyocytes and endothelial cells. Circulation 116:515-25 (2007) doi:10.1161/CIRCULATIONAHA.107.689984
